Pathway figure: Sex steroid hormones metabolism and existence forms
Paper: Serum Levels of Androgens, Estrogens, and Sex Hormone Binding Globulin and Risk of Primary Gastric Cancer in Chinese Men: A Nested Case-Control Study. Zhikai Zhu, et al. Cancer Prev Res (Phila). ;14(6):659-666. PMC8225565, F1

Caption: Sex hormone binding globulin (SHBG) is a glycoprotein mainly produced by the liver and secreted into the circulation, which is not part of the sex metabolism pathway. The main function of SHBG is as a carrier protein of sex steroid hormones. Testosterone and estrogen compete with the same binding site, while testosterone has higher binding affinity than estradiol and estrone. When testosterone and estradiol are not bound to SHBG, they are referred to as “free”, or “bioavailable”, and can freely exert their effects upon your body.
